Biosynthesis of siderophore group nonribosomal peptides (SABIO-RK pathway)

1. 3-Dehydroshikimate <-> H2O + 3,4-Dihydroxybenzoate
   3-dehydroshikimate dehydratase (EC 4.2.1.118): Bacillus anthracis asbF (Q81RQ4)
2. Chorismate <-> Isochorismate
   isochorismate synthase (EC 5.4.4.2): Arabidopsis thaliana; Catharanthus roseus Q9ZPC0; Escherichia coli entC (P0AEJ2), menF (P38051)
   activators (+): 2-Mercaptoethanol
   inhibitors (-): N-Ethylmaleimide
   cofactors: Mg2+
3. Chorismate <-> Pyruvate + Salicylate
4. H2O + Isochorismate <-> Pyruvate + 2,3-Dihydro-2,3-dihydroxybenzoate
   isochorismatase (EC 3.3.2.1): Escherichia coli entB (P0ADI4)
5. Isochorismate <-> Pyruvate + Salicylate
   Other carbon-carbon lyases (EC 4.1.99): Pseudomonas aeruginosa pchB (Q51507)
6. NAD+ + 2,3-Dihydro-2,3-dihydroxybenzoate <-> NADH + H+ + 2,3-Dihydroxybenzoate